L-rhamnose metabolism in Escherichia coli (strain K12 / MC4100 / BW2952)

Class: Carbohydrate metabolism

Member: L-rhamnose mutarotase, gene rhaM (BWG_3571), UniProt C5A069, EC 5.1.3.32
  alpha-L-rhamnose = beta-L-rhamnose [RHEA:25584]
  Location: Cytoplasm
  Function: Involved in the anomeric conversion of L-rhamnose.
  Evidence for the pathway: by sequence model
